# MetR regulon

Organism: Shewanella denitrificans OS217
Source: RegPrecise 3
Regulator type: Transcription factor
Regulation mode: activator (repressor)
Size: 6 genes in 5 operons
Method: comparative genomics reconstruction; positions are relative to the first gene's start codon

Regulated operons:
- luxS. Site: TTGAAATCTATTCAT at -101 (score 4.7). Genes: luxS (Sden_0981): S-ribosylhomocysteine lyase (EC 4.4.1.21) / Autoinducer-2 production protein LuxS.
- metR. Sites: TGGAAATAAATTCAG at -48 (score 4.1); ATGAGTGAAACTCAT at -26 (score 4.5). Genes: metR (Sden_0731): Homocysteine-responsive transcriptional regulator of methionine metabolism, LysR family.
- metE. Sites: ATGAGTTTCACTCAT at -146 (score 4.5); CTGAATTTATTTCCA at -124 (score 4.1). Genes: metE (Sden_0732): 5-methyltetrahydropteroyltriglutamate--homocysteine methyltransferase (EC 2.1.1.14).
- mdeA. Site: ATGAAATTAATTCAT at -67 (score 5.1). Genes: mdeA (Sden_2521): Methionine gamma-lyase (EC 4.4.1.11).
- ilvI-ilvH. Sites: ATGAATTTTACTCAC at -245 (score 4.5); TTGAAGTACCTTCAA at -91 (score 4.2). Genes: ilvI (Sden_2122): Acetolactate synthase large subunit (EC 2.2.1.6); ilvH (Sden_2123): Acetolactate synthase small subunit (EC 2.2.1.6).

Biological process: Methionine biosynthesis
Effector: Homocysteine
Regulator family: LysR
Regulator locus tag: Sden_0731
Regulog: MetR - Shewanellaceae
